Automatic matches of the figure's words to Homo sapiens gene names (unchecked): UCP1, UCP2, UCP3, TRO

Caption: The suggested mechanisms for UCP1-3-mediated prevention of oxidative stress. It is important to note the only accepted mechanism for proton return occurs through UCP1 in brown fat for thermogenesis. (A) The accepted mechanism for the activation of proton leaks through UCP1 for brown fat thermogenesis. Cold exposure and fatty acids activate proton return through UCP1, whereas the nucleotide, GDP, has the opposite effect. Cold-mediated activation requires norepinephrine release by the sympathetic nervous system surrounding brown adipose tissue. (B) UCP2/3 may serve as a mitochondrial calcium uniporter or activate mitochondria Ca2+ uptake 1 (MICU-1) following its methylation. (C) UCP3 and potentially UCP2 may mitigate oxidative stress by exporting lipid hydroperoxides into the cytoplasm. (D) UCP2 and potentially UCP3 may serve as an antiporter for the maintenance of aerobic glycolysis and glutaminolysis. The added benefit is the export of C4 metabolites oxaloacetate (OAA) or aspartate (not in diagram for clarity) into the cytosol, which are converted to malate for NADPH production and prevention of oxidative stress. (E) Superoxide (O2●−) mitigates its own production by the electron transport chain (ETC) by activating proton return through UCP1-3, lowering protonic backpressure on the chain and preventing oxidative stress. (F) O2●− production by an over-reduced ETC induces lipid peroxidation and the genesis of 4-hydroxy-2-nonenal (4-HNE). 4-HNE activates leaks through UCP1-3, lowering protonic backpressure on the chain, mitigating oxidative stress. (G) UCP2/3 are deactivated by glutathionylation. Oxidation of GSH pools due to a spike in ROS deglutathionylates UCP2/3 activating leaks to prevent oxidative stress. (H) Activating leaks through UCP1/3 increases mitochondrial ROS production due to the augmentation of fuel burning for either thermogenesis (UCP1) or the metabolism of excess fats, following exposure to a high-fat diet (UCP3). The increase in ROS production has been linked to increased resistance to oxidative stress and higher antioxidant defenses. The increase in ROS may activate the NRF2 signaling pathway to elicit this effect.
Paper: The Uncoupling Proteins: A Systematic Review on the Mechanism Used in the Prevention of Oxidative Stress. Jonathan Hirschenson, et al. Antioxidants (Basel). 2022 Feb;11(2):322. PMC8868465, F2
Pathway figure: Uncoupling Proteins: A Systematic Review on the Mechanism Used in the Prevention of Oxidative Stress
